ZBTB24 (zinc finger and BTB domain containing 24)
Homo sapiens, CollecTRI2

Regulator class: DNA-binding transcription factor
Content: signed links from curated resources and from text mining of abstracts (ExTRI2); counts in brackets are statements of an increase or a decrease

Activated targets (4):
- ATG9A (autophagy related 9A): ExTRI2; PMID 26857140
- BAX (BCL2 associated X, apoptosis regulator): ExTRI2; PMID 18474606
- CDCA7 (cell division cycle associated 7): ExTRI2 (8 up, 0 down); PMID 30085123, 27466202, 31561277, 33960584, 31030944, 31226215
- LAMP1 (lysosome associated membrane protein 1): ExTRI2; PMID 26857140

Repressed targets (6):
- CAMKMT (calmodulin-lysine N-methyltransferase): ExTRI2; PMID 30085123
- IL5RA (interleukin 5 receptor subunit alpha): ExTRI2 (0 up, 3 down); PMID 36945532, 37990035
- RNF169 (ring finger protein 169): ExTRI2; PMID 30085123
- TNFSF10 (TNF superfamily member 10): ExTRI2; PMID 31030944
- PRDM1 (PR/SET domain 1): ExTRI2; PMID 27098601
- IRF4 (interferon regulatory factor 4): ExTRI2 (0 up, 2 down); PMID 27098601

Targets with no sign in the literature, given a positive sign by the database's default rules (6):
- AXIN2 (axin 2): ExTRI2; PMID 30085123
- CDH1 (cadherin 1): ExTRI2; PMID 35038951
- OSTC (oligosaccharyltransferase complex non-catalytic subunit): ExTRI2; PMID 30085123
- RXRA (retinoid X receptor alpha): ExTRI2; PMID 30085123
- TRIM63 (tripartite motif containing 63): ExTRI2; PMID 22956146
- VDR (vitamin D receptor): ExTRI2; PMID 30085123
